CTNNA1 mutation
KEGG variant 1495v1, Homo sapiens
Type: Loss of function
Gene: CTNNA1  catenin alpha-1 isoform 1

Variations:
- mutations; OmimVar: 116805

Networks:
- Cadherin signaling (nt06549)

Diseases:
- Pattern dystrophies of the retinal pigment epithelium (H01890)

References:
- Saksens NT et al. Mutations in CTNNA1 cause butterfly-shaped pigment dystrophy and perturbed retinal pigment epithelium integrity. Nat Genet 48:144-51 (2016) doi:10.1038/ng.3474
